A compound

## Properties
  Formula: C16H16N2O4
  Exact mass: 300.111
  Mol weight: 300.3092

This compound is 5-Nitro-2-(3-phenylpropylamino)benzoic acid.
KEGG compound C13705
Also called: NPPB

## Cross-references
  CAS: 107254-86-4
  PubChem: 586294
  ChEBI: 34457
  PDB-CCD: 7TH[PDBj]
  NIKKAJI: J402.888K
